# Terpin hydrate (USP)
KEGG drug D06081
Also called: Terpin monohydrate

[Properties]
  Formula: C10H20O2. H2O
  Exact mass: 190.1569
  Mol weight: 190.28

[Efficacy]
  Expectorant

[Cross-references]
  CAS: 2451-01-6
  PubChem: 47207739
  LigandBox: D06081
  J-GLOBAL: J244.656A
